Reaction: Cyanide + p-Anisaldehyde <-> (2R)-Hydroxy-2-(4-methoxyphenyl)acetonitrile (SABIO-RK)

Eriobotrya japonica: (R)-mandelonitrile lyase (EC 4.1.2.10), B7VF77. Source: Purification and characterization of a novel (R)-hydroxynitrile lyase from Eriobotrya japonica (Loquat) (PMID 18540101).
  Cyanide + p-Anisaldehyde => (2R)-Hydroxy-2-(4-methoxyphenyl)acetonitrile; tissue seed; cofactor FAD; rate law Michaelis-Menten; pH 4; concentration(p-Anisaldehyde) 0.044 M, Km(p-Anisaldehyde) 0.0035 M, concentration(Cyanide) 0.111 M, kcat/Km(p-Anisaldehyde) 5.08e+04 M^-1 s^-1, kcat 582 s^-1